Type: synthetic organic

Targets:
1. component of inhibitor of nuclear factor kappa B kinase complex [CHUK] (allosteric modulator, negative; pIC50 5.4; human; PMID 12403772)
2. inhibitor of nuclear factor kappa B kinase subunit beta [IKBKB] (allosteric modulator, negative; pKd 6.9; human; PMID 22037378)
3. inhibitor of nuclear factor kappa B kinase subunit beta [IKBKB] (allosteric modulator, negative; pIC50 6.5; human; PMID 12403772)

Ligand: BMS-345541